Enzyme: amine sulfotransferase
EC 2.8.2.3
Class: Transferases > Transferring sulfur-containing groups > Sulfotransferases
Systematic name: 3'-phosphoadenylyl-sulfate:amine N-sulfonotransferase
Also called: arylamine sulfotransferase; amine N-sulfotransferase; 3'-phosphoadenylyl-sulfate:amine N-sulfotransferase

[Reaction]
3'-phosphoadenylyl sulfate + an amine = adenosine 3',5'-bisphosphate + a sulfamate

[Reactions in KEGG]
3'-Phosphoadenylyl sulfate + Aniline <=> Adenosine 3',5'-bisphosphate + Benzenamine sulfate (R01861)
3'-Phosphoadenylyl sulfate + Amine <=> Adenosine 3',5'-bisphosphate + Sulfamate (R02809)

[Substrates]
3'-phosphoadenylyl sulfate; amine

[Products]
adenosine 3',5'-bisphosphate; sulfamate

[Comment]
A large number of primary and secondary amines can act as acceptors, including aniline, 2-naphthylamine, cyclohexylamine and octylamine.

[Orthologs]
amine sulfotransferase (SULT3A, K16949)

[History]
EC 2.8.2.3 created 1965

[References]
Ramaswamy SG and Jakoby WB. Amine N-sulfotransferase. J Biol Chem 262:10039-43 (1987) PMID:3475273
ROY A. The enzymic synthesis of aryl sulphamates. Biochem J 74:49-56 (1960) PMID:14439731
